ERBB2-ERBB3 signaling pathway 1 (Mouse)
GO-CAM causal activity model. Organism: Mus musculus.

Steps, upstream to downstream:
1. receptor ligand activity, enabled by Nrg1 [sequence orthology: PMID 8702723]
   occurs in: extracellular region [PMID 8702723]
   part of: ERBB2-ERBB3 signaling pathway [PMID 8702723]
   directly positively regulates (+) step 2 (Erbb3 signaling receptor activity) [sequence orthology: PMID 8702723]

2. signaling receptor activity, enabled by Erbb3 [direct assay: PMID 8702723]
   occurs in: plasma membrane [PMID 8702723]
   part of: ERBB2-ERBB3 signaling pathway [PMID 8702723]
   directly positively regulates (+) step 3 (Erbb2 protein tyrosine kinase activity) [direct assay: PMID 8702723]

3. protein tyrosine kinase activity, enabled by Erbb2 [direct assay: PMID 8702723]
   occurs in: plasma membrane [PMID 8702723]
   part of: ERBB2-ERBB3 signaling pathway [PMID 8702723]

Gene products: Erbb2, Erbb3, Nrg1